MNXR183119: reaction in the MetaNetX namespace

Reaction: CMP (MNXM1103302) + Sialyl-6-paragloboside (MNXM731258) = a beta-D-Gal-(1->3)-beta-D-GlcNAc-(1->3)-beta-D-Gal-(1->4)-beta-D-Glc-(1<->1')-Cer(d18:1(4E)) (MNXM1103929) + CMP-N-acetyl-beta-neuraminate (MNXM1103953)
Not balanced or not checked.

The same reaction in each source database:
- ModelSEED rxn39655: CMP-N-acetylneuraminate + Lc4Cer = CMP + Sialyl-6-paragloboside
